Biosynthesis of Variecolactone, Variecoladiene, Variecolin in Aspergillus aculeatus ATCC 16872

Organism: Aspergillus aculeatus ATCC 16872 (NCBI taxon 690307)
Biosynthetic class: terpene, Sesterterpene (precursor IPP; prenyltransferases 30977541; synthases 30977541)
Locus: NW_017962986.1, positions 780579-792411. Evidence linking the locus to the compound: Heterologous expression [doi:10.1016/j.apsb.2023.08.025]
Annotation: completeness complete, quality high, entry pending.

Compounds
- Variecolactone: C25H36O3, 384.2664 Da; class Higher terpenoid; SMILES C[C@H]1C[C@@]2([C@@H]/3[C@H]1C[C@]4(CC[C@@]5(CC[C@@H]([C@H]5[C@@H]4C/C=C3/C(=O)O2)C(=C)C)C)C)O; bioactivity: immunomodulatory, anticancer; structure evidence: NMR [doi:10.1016/j.apsb.2023.08.025]; database ids npatlas:NPA011458
- Variecoladiene: C25H40; class Higher terpenoid; SMILES C=C(C)[C@H]1CC[C@@]2(C)CC[C@]3(C)C[C@]4([H])[C@](CC[C@@H]4C)([H])/C(C)=C\C[C@@]3([H])[C@@]21[H]; structure evidence: NMR [doi:10.1016/j.apsb.2023.08.025]; Mass spectrometry [doi:10.1016/j.apsb.2023.08.025]
- Variecolin: C25H36O2, 368.2715 Da; class Higher terpenoid; SMILES C[C@H]1CC(=O)[C@@H]/2[C@H]1C[C@]3(CC[C@@]4(CC[C@@H]([C@H]4[C@@H]3C/C=C2/C=O)C(=C)C)C)C; bioactivity: immunomodulatory, antimalarial, anticancer, antibacterial; structure evidence: NMR [doi:10.1016/j.apsb.2023.08.025]; database ids npatlas:NPA006135

Genes, in cluster order
- ASPACDRAFT_61942 (XP_020054771.1; 1413 aa, - strand): uncharacterized protein. predicted role: transport
- ASPACDRAFT_53318 (XP_020054772.1; 528 aa, - strand): uncharacterized protein. predicted role: biosynthetic, additional; domains p450
- ASPACDRAFT_31194 (XP_020054773.1; 710 aa, + strand): uncharacterized protein. predicted role: biosynthetic, additional

Enzyme order: vrcA -> vrcB => variecolin (C[C@H]1CC(=O)[C@@H]/2[C@H]1C[C@]3(CC[C@@]4(CC[C@@H]([C@H]4[C@@H]3C/C=C2/C=O)C(=C)C)C)C) [doi:10.1016/j.apsb.2023.08.025]

References: doi:10.1016/j.apsb.2023.08.025, doi:10.1248/cpb.48.1436, doi:10.1007/s00284-017-1411-y, doi:10.7324/japs.2016.60605